albicanol
Gallus gallus, Comparative Toxicogenomics Database, MeSH C438910

Albicanol results in increased expression of protein:
- NOS2 (PMID 33502412)

Interactions in context:
- albicanol inhibits the reaction [[Cadmium Chloride results in increased abundance of Cadmium] which results in increased expression of BAK1 mRNA] (PMID 33502412)
- albicanol inhibits the reaction [[Cadmium Chloride results in increased abundance of Cadmium] which results in increased expression of BAX protein] (PMID 33502412)
- albicanol inhibits the reaction [[Cadmium Chloride results in increased abundance of Cadmium] which results in decreased expression of BCL2 mRNA] (PMID 33502412)
- albicanol inhibits the reaction [[Cadmium Chloride results in increased abundance of Cadmium] which results in decreased expression of BCL2 protein] (PMID 33502412)
- albicanol inhibits the reaction [[Cadmium Chloride results in increased abundance of Cadmium] which results in increased expression of CASP3 protein] (PMID 33502412)
- albicanol inhibits the reaction [[Cadmium Chloride results in increased abundance of Cadmium] which results in increased expression of CASP9 mRNA] (PMID 33502412)
- albicanol inhibits the reaction [[Cadmium Chloride results in increased abundance of Cadmium] which results in increased expression of CASP9 protein] (PMID 33502412)
- albicanol inhibits the reaction [[Cadmium Chloride results in increased abundance of Cadmium] which results in increased activity of NOS2 protein] (PMID 33502412)
- albicanol inhibits the reaction [[Cadmium Chloride results in increased abundance of Cadmium] which results in increased expression of NOS2 mRNA] (PMID 33502412)
- albicanol inhibits the reaction [[Cadmium Chloride results in increased abundance of Cadmium] which results in increased expression of NOS2 protein] (PMID 33502412)

Effects on cell and tissue processes:
- albicanol inhibits the reaction [[Cadmium Chloride results in increased abundance of Cadmium] which results in increased apoptotic process], in Liver, Cell Line, Tumor (PMID 33502412)
- albicanol results in decreased apoptotic process, in Liver, Cell Line, Tumor (PMID 33502412)
- albicanol inhibits the reaction [[Cadmium Chloride results in increased abundance of Cadmium] which results in decreased cellular metabolic process], in Liver, Cell Line, Tumor (PMID 33502412)
- albicanol inhibits the reaction [[[Cadmium Chloride results in increased abundance of Cadmium] which results in increased detection of oxidative stress] which results in increased abundance of Nitric Oxide], in Liver, Cell Line, Tumor (PMID 33502412)
